BABAM1 (BRISC and BRCA1 A complex member 1)
Homo sapiens, PhosphoSitePlus regulatory sites

Protein type: DNA repair, damage
UniProt: Q9NWV8

Modified sites with a known effect (1):
- S29 phosphorylation: EPRPRTRsNPEGAED | function: molecular association, regulation | process: DNA repair, induced | protein binding: TNKS (induced); RAP80 (induced) | note: promotes the association of BRCA1-A complex componentsin response to DNA damage | PMID 26027929
